intybin
Mus musculus, Comparative Toxicogenomics Database, MeSH C001458

Intybin results in increased phosphorylation of protein:
- Akt1, Mapk1, Mapk3 (PMID 28011163)

Intybin results in increased expression of protein:
- Atf1, Chrm1, Syp (PMID 28011163)

Intybin results in decreased activity of protein:
- Ache (PMID 28011163)

Interactions in context:
- [2-(4-morpholinyl)-8-phenyl-4H-1-benzopyran-4-one co-treated with intybin] results in increased phosphorylation of AKT1 protein (PMID 28011163)
- intybin affects the reaction [[APOE protein affects the susceptibility to Dietary Fats] which affects the expression of IL1B mRNA] (PMID 33377310)
- intybin affects the reaction [[APOE protein affects the susceptibility to Dietary Fats] which affects the expression of IL1B protein] (PMID 33377310)
- intybin affects the reaction [[APOE protein affects the susceptibility to Dietary Fats] which affects the expression of TNF mRNA] (PMID 33377310)
- intybin affects the reaction [[APOE protein affects the susceptibility to Dietary Fats] which affects the expression of TNF protein] (PMID 33377310)
- intybin inhibits the reaction [DYNC1I1 protein binds to RELA protein] (PMID 33377310)
- intybin inhibits the reaction [Lipopolysaccharides results in increased expression of ICAM1 mRNA] (PMID 33684389)
- intybin inhibits the reaction [Lipopolysaccharides results in increased expression of ICAM1 protein] (PMID 33684389)
- intybin inhibits the reaction [TNF protein results in increased expression of and results in increased secretion of ICAM1 protein] (PMID 33684389)
- intybin inhibits the reaction [TNF protein results in increased expression of ICAM1 mRNA] (PMID 33684389)
- intybin inhibits the reaction [Lipopolysaccharides results in increased expression of IL1B mRNA] (PMID 33377310)
- intybin inhibits the reaction [Lipopolysaccharides results in increased expression of IL1B protein] (PMID 33377310)
- intybin inhibits the reaction [Lipopolysaccharides results in increased expression of IL6 mRNA] (PMID 33377310, 33684389)
- intybin inhibits the reaction [Lipopolysaccharides results in increased expression of IL6 protein] (PMID 33377310, 33684389)
- [Lipopolysaccharides co-treated with intybin] results in decreased expression of KPNA3 mRNA (PMID 33684389)
- [Lipopolysaccharides co-treated with intybin] results in decreased expression of KPNA3 protein (PMID 33684389)
- [TNF protein co-treated with intybin] results in decreased expression of KPNA3 mRNA (PMID 33684389)
- intybin promotes the reaction [2-(4-morpholinyl)-8-phenyl-4H-1-benzopyran-4-one results in increased phosphorylation of NTRK1 protein] (PMID 28011163)
- intybin inhibits the reaction [Lipopolysaccharides affects the localization of RELA protein] (PMID 33377310)
- intybin inhibits the reaction [Lipopolysaccharides results in increased expression of RELA protein] (PMID 33684389)
- intybin inhibits the reaction [TNF protein results in increased expression of and affects the localization of RELA protein] (PMID 33684389)
- intybin promotes the reaction [2-(4-morpholinyl)-8-phenyl-4H-1-benzopyran-4-one results in increased expression of SYP protein] (PMID 28011163)
- intybin inhibits the reaction [Lipopolysaccharides results in increased expression of TNF mRNA] (PMID 33377310)
- intybin inhibits the reaction [Lipopolysaccharides results in increased expression of TNF protein] (PMID 33377310)
- intybin inhibits the reaction [TNF protein results in increased expression of and results in increased secretion of VCAM1 protein] (PMID 33684389)
- intybin inhibits the reaction [TNF protein results in increased expression of VCAM1 mRNA] (PMID 33684389)
- intybin inhibits the reaction [Lipopolysaccharides results in increased expression of VCAM1 mRNA] (PMID 33684389)
- intybin inhibits the reaction [Lipopolysaccharides results in increased expression of VCAM1 protein] (PMID 33684389)

Effects on cell and tissue processes:
- intybin affects calcium ion transmembrane transport, in Neurons, Cell Line, Tumor (PMID 28011163)
- [intybin affects calcium ion transmembrane transport] which results in increased import of Calcium, in Neurons, Cell Line, Tumor (PMID 28011163)
- intybin affects cellular calcium ion homeostasis, in Neurons, Cell Line, Tumor (PMID 28011163)
- [intybin affects cellular calcium ion homeostasis] which results in increased abundance of Calcium, in Neuroglia, Cell Line, Tumor, Intracellular Space (PMID 28011163)
- intybin inhibits the reaction [Lipopolysaccharides results in increased heterotypic cell-cell adhesion], in Aorta, Endothelial Cells (PMID 33684389)
- intybin inhibits the reaction [Lipopolysaccharides results in increased leukocyte migration involved in inflammatory response], in Lung (PMID 33684389)
- intybin affects the reaction [[[APOE protein affects the susceptibility to Dietary Fats] which affects macrophage migration] which affects the expression of IL1B protein], in Sinus of Valsalva (PMID 33377310)
- intybin affects the reaction [[[APOE protein affects the susceptibility to Dietary Fats] which affects macrophage migration] which affects the expression of RELA protein], in Sinus of Valsalva (PMID 33377310)
- intybin inhibits the reaction [Scopolamine results in decreased neuron projection development], in Neurons, Cell Line, Tumor (PMID 27346436)
- intybin results in increased neuron projection development, in Neurons, Cell Line, Tumor (PMID 28011163)
- intybin inhibits the reaction [[Lipopolysaccharides affects protein import into nucleus] which results in increased import of RELA protein], in Bone Marrow, Macrophages, Cells, Cultured (PMID 33377310)
